Representative liver disease pathway
A Novel Discovery: Holistic Efficacy at the Special Organ Level of Pungent Flavored Compounds from Pungent Traditional Chinese Medicine. Zhao Chen, et al. Int J Mol Sci. 2019 Feb;20(3):752. PMC6387020, F6

The representative liver disease pathway. The solid arrow represents molecular interaction or relation (activation), the dashed arrows indirect link or unknown reaction. The circle represents chemical compound, DNA and other moleculee. : molecular interaction or relation (inhibition). : Phosphorylation, : dephosphorylation.

Candidate Homo sapiens genes, from OCR of the figure and alias matching: MAPK1, MAPK3, EGFR, GRB2, GSK3B, PDK1, BAD, TP53, NFKB1, RELA, RXRA, TRAF2, TNF, TRADD, MMP9, NDUFA13, BCL2, AKT1, CASP12, CASP9, CASP3, KEAP1, NFE2L2, TXNRD1, MTOR, GAB1
Candidate Mus musculus genes, from OCR of the figure and alias matching: ras, Mapk1, Mapk3, Egfr, Grb2, Gsk3b, Pdk1, Bad, Nfkb1, Rela, Rxra, Traf2, Tnf, Tradd, Mmp9, Bcl2, Akt1, Casp12, Casp9, Casp3, Keap1, Nfe2l2, Txnrd1, Mtor, Gab1
